Organism: Escherichia coli O8 (strain IAI1)

Sub-pathway: phosphatidylethanolamine from CDP-diacylglycerol
Step 2 of 2: Phosphatidylserine decarboxylase proenzyme, gene psd (ECIAI1_4395), UniProt B7M8S3, EC 4.1.1.65
  a 1,2-diacyl-sn-glycero-3-phospho-L-serine + H(+) = a 1,2-diacyl-sn-glycero-3-phosphoethanolamine + CO2 [RHEA:20828]
  Cofactors: pyruvate
  Location: Cell membrane; Peripheral membrane protein
  Function: Catalyzes the formation of phosphatidylethanolamine (PtdEtn) from phosphatidylserine (PtdSer).
  Evidence for the pathway: by sequence model

Pathway: phosphatidylethanolamine biosynthesis (phospholipid metabolism) in Escherichia coli O8 (strain IAI1).
